CHKA (Choline kinase alpha, P35790, 1), Homo sapiens

Lipid metabolism enzyme curated in SwissLipids (SLP:000001746). Curated reactions: 2.

- ATP + choline => ADP + H+ + choline phosphate [RHEA:12838]
- ATP + ethanolamine => ADP + phosphoethanolamine + H+ [RHEA:13070]